Possible Homo sapiens genes, matched automatically to the figure's text: NOS3, NOS1, NOS2

Caption: The role of the bitter taste receptor T2R38 in human sinonasal epithelial innate immunity. Reading from left to right, gram-negative bacteria secrete acyl-homoserine lactone (AHL) molecules to regulate quorum sensing. AHLs activate T2R38 in sinonasal cilia [], initiating a calcium (Ca2+) signal that activates nitric oxide synthase (NOS)-dependent nitric oxide (NO) production [, ]. NO production has two distinct effects. The first is an increase in mucociliary transport [, ] caused by activation of the protein kinase G (PKG) pathway [] to increase ciliary beating. NO additionally diffuses directly into the airway surface liquid, where it directly permeabilizes and kills bacteria []
Paper: Bitter and sweet taste receptors in the respiratory epithelium in health and disease. Robert J. Lee, et al. J Mol Med (Berl). ;92(12):1235-1244. PMC4830634, F3
Pathway figure: The role of the bitter taste receptor T2R38 in human sinonasal epithelial innate immunity
